Apoptotic and necroptotic mechanisms
Cell Death in the Developing Brain after Hypoxia-Ischemia. Claire Thornton, et al. Front Cell Neurosci. 2017;11:248. PMC5572386, Figure 2

Apoptotic and necroptotic mechanisms. The intrinsic pathway is triggered by mitochondrial impairment related to glutamate overflow leading to excessive intracellular Ca2+ accumulation and accumulation of NO and ROS. Such intramitochondrial alterations can trigger a shift in localization of pro-apoptotic proteins such as cytochrome C (CytC) from the inner mitochondrial membrane to the intermembrane space. In addition, perturbation in the nucleus, endoplasmic reticulum or in other organelles can increase the pro- vs. anti-apoptotic BCL2 protein family balance, JNK, caspase-2 activity or p53 expression at the level of the mitochondrial outer membrane. Such changes trigger mitochondrial outer membrane permeabilization (MOMP) and release of pro-apoptotic proteins into the cytosol. Cyt C initiates the assembly of the apoptosome leading to the activation of caspase-9 and subsequently the executioner caspase-3 and DNA cleavage through activation of caspase-activated DNase (CAD). Inhibitors of apoptosis (IAPs) block the apoptosome and caspase activity. Apoptosis-inducing factor (AIF) binds to cyclophilin A and the complex translocates to the nucleus and triggers chromatinolysis. Brain injury including HI results also in an increase of circulating death receptor ligands such as TNF-α, Fas, TRAIL etc. In response to ligand-receptor binding, complex I is formed at the membrane comprising the receptor, adaptor protein and RIP1 which is rapidly polyubiquinated (Ub) by cIAP. This complex can trigger the NFκB pathway and a prosurvival response. However, deubiquinating enzymes and Smac (which degrades cIAPs) release RIP1 and commit the cell to a cell death pathway. In the presence of caspases, RIP1 forms a complex with active caspase-8 and FADD, triggering the extrinsic apoptotic pathway. Caspase-8 can directly trigger executioner caspase-3 or cleave and activate BID (forming truncated BID, tBID) which can trigger MOMP. Caspase-8 can also prevent the induction of necroptosis by cleaving key proteins. In the absence of caspases, RIP1 interacts with RIP3 which autophosphorylates and subsequently recruits MLKL to the necrosome complex. Phosphorylated MLKL will target the necrosome to membrane lipid-rich regions such as mitochondrial or plasma membranes, forming pores allowing influx of ions and cell swelling.

Text mining of the figure suggests these Homo sapiens genes: TRAF2, TRADD, CYLD, BID, FADD, BAX, BCL2, MLKL, CAD
